EC 1.13.11.4: gentisate 1,2-dioxygenase (BRENDA) (part 3 of 4)

Function:
- binding modes for salicylate and gentisate; Pseudaminobacter salicylatoxidans [Ferraroni 2013]
- strain NCIMB 12038 utilizes naphthalene as a sole source of carbon and energy, and degrades naphthalene via salicylate and gentisate. The strain can also use salicylate, i.e. 3-hydroxybenzoate, as sole source of energy and carbon; Rhodococcus sp. [Liu 2010]
- malfunction (disruption of dsmD results in a significant decline in the degradation rates of 3-chlorogentisate and the herbicide dicamba but has no effect on the degradation of gentisate. The disruption of both dsmD and gtdA leads to the inability to degrade 3-chlorogentisate and gentisate); Rhizorhabdus dicambivorans [Li 2020]
- metabolism (narI is involved in salicylate, i.e. 3-hydroxybenzoate, and gentisate catabolism, organization of the 3HBA-gentisate catabolic cluster, overview); Rhodococcus sp. [Liu 2010]
- metabolism (strain CJ2 metabolizes naphthalene via the gentisate pathway using gentisate 1,2-dioxygenase, patterns in regulation, transcription and enzyme activity, overview. The nagR regulator controls the third catabolic gene cluster); Polaromonas naphthalenivorans [Lee 2011]
- metabolism (the gene genH belongs to the group involved in naphthalene and salicylate degradation, by the nar and gen gene clusters, respectively, overview); Rhodococcus opacus [Di Gennaro 2010]
- physiological function (DsmD is specifically responsible for cleavage of 3-chlorogentisate, a key intermediate in the catabolism of the herbicide dicamba in Rhizorhabdus dicambivorans Ndbn-20); Rhizorhabdus dicambivorans [Li 2020]
- physiological function (although all three nagI genes in strain CJ2 influence naphthalene degradation, the nagI3 gene plays the most significant role. NagI3 may prevent toxic intracellular levels of gentisate from accumulating in CJ2 cells); Polaromonas naphthalenivorans [Lee 2011]
- physiological function (the enzyme is involved in the 3-phenylpropionic acid degradation pathway); Haloferax sp. [Fu 1999]

Expression:
- up-regulated (nagl3 gene expression is induced by salicylate in wild-type strain CJ2 but not in the nagR knockout mutant strain CJN110); Polaromonas naphthalenivorans [Lee 2011]
- up-regulated (the enzyme is induced in cells grown on 4-chlorobenzoate); Cupriavidus sp. SK-3 [Adebusoye 2017]
- up-regulated (transcription of dsmD is induced by 3-chlorogentisate but not gentisate); Rhizorhabdus dicambivorans [Li 2020]

Source tissue:
- growth rate of wild-type strain CJ2 and three nagI knockout mutants on six different agar media, overview; Polaromonas naphthalenivorans [Lee 2011]
- strain NCIMB 12038 utilizes naphthalene as a sole source of carbon and energy; Rhodococcus sp. [Liu 2010]
- strain R7 is able to grow on naphthalene as well as on o-xylene; Rhodococcus opacus [Di Gennaro 2010]
- the strain nov.127W is capable of degrading a wide range of cyclic aromatic compounds such as dibenzothiophene, biphenyl, naphthalene, anthracene, and phenanthrene even under extremely low oxygen; Xanthobacter polyaromaticivorans [Hirano 2006]
- culture condition:naphthalene-grown cell; Polaromonas naphthalenivorans [Lee 2011]

Variants:
- construction of individual knockout mutants of all three nagI genes via 2 bp unmarked gene deletion mutagenesis, all three nagI knockout mutants still contain stop codons within their nagI genes. Mutant CJ2DELTAnagI3 shows severely diminished GDO activity and grows slowest on aromatic substrates; Polaromonas naphthalenivorans [Lee 2011]
- double mutant Phe3Leu, Val334Ala, doubled enzymatic activity, mutants in conserved core regions with less activity; Pseudomonas alcaligenes [Chua 2001]
- knockout mutant G56; Pseudomonas alcaligenes [Yeo 2003]
- A112D (the mutant gains the ability to oxidize salicylate and several other monohydroxylated substrates); Corynebacterium glutamicum [Eppinger 2017]
- A112G (mutation does not alter the nature of the Fe-substrate-O2 ternary complex); Corynebacterium glutamicum [Aleshintsev 2019]
- A112G (the mutant gains the ability to oxidize salicylate and several other monohydroxylated substrates); Corynebacterium glutamicum [Eppinger 2017]
- A112I (the mutant gains the ability to oxidize salicylate and several other monohydroxylated substrates); Corynebacterium glutamicum [Eppinger 2017]
- A112S (the mutant gains the ability to oxidize salicylate and several other monohydroxylated substrates); Corynebacterium glutamicum [Eppinger 2017]
- D120K (complete loss of activity); Pseudomonas alcaligenes [Tan 2005]
- D175N (inactive mutant enzyme); Ruegeria pomeroyi [Chen 2008]
- D225N (activity is comparable to wild-type activity); Ruegeria pomeroyi [Chen 2008]
- E223A (102% relative activity compared to the wild type enzyme); Pseudomonas alcaligenes [Tan 2005]
- E47Q (activity is comparable to wild-type activity); Ruegeria pomeroyi [Chen 2008]
- F159Y (site-directed mutagenesis); Pseudaminobacter salicylatoxidans [Ferraroni 2013]
- G106A (site-directed mutagenesis, in contrast to the wild-type enzyme, mutant G106A oxidizes only gentisate, while 1-hydroxy-2-naphthoate and salicylate are not converted. The mutant shows slightly decreased activity with salicylate, but shows a higher affinity to this substratecompared to the wild-type. Salicylate is coordinated in the G106A variant with the catalytically active Fe(II) ion in an unusual and unproductive manner because of the inability of salicylate to displace a hydrogen bond that is formed between Trp104 and Asp174 in the G106A variant); Pseudaminobacter salicylatoxidans [Ferraroni 2013]
- G111A (site-directed mutagenesis); Pseudaminobacter salicylatoxidans [Ferraroni 2013]
- G123N (75% relative activity compared to the wild type enzyme); Pseudomonas alcaligenes [Tan 2005]
- G164T (complete loss of activity); Pseudomonas alcaligenes [Tan 2005]
- H108D (complete loss of activity); Klebsiella pneumoniae, Ralstonia sp. [Luo 2006]
- H108D (no enzymatic activity); Pseudomonas alcaligenes [Chua 2001]
- H110D (complete loss of activity); Klebsiella pneumoniae, Ralstonia sp. [Luo 2006]
- H110D (no enzymatic activity); Pseudomonas alcaligenes [Chua 2001]
- H118D (complete loss of activity); Klebsiella pneumoniae, Ralstonia sp. [Luo 2006]
- H119A/H121A (despite its wild-type like structural propertie, the mutant shows extremely low gentisate 1,2-dioxygenase activity); Ruegeria pomeroyi [Chen 2008]
- H120D (complete loss of activity); Klebsiella pneumoniae, Ralstonia sp. [Luo 2006]
- H149D (complete loss of activity); Klebsiella pneumoniae, Ralstonia sp. [Luo 2006]
- H149D (no enzymatic activity); Pseudomonas alcaligenes [Chua 2001]
- H151D (complete loss of activity); Klebsiella pneumoniae, Ralstonia sp. [Luo 2006]
- H151D (no enzymatic activity); Pseudomonas alcaligenes [Chua 2001]
- H155A (inactive); Martelella sp. AD-3 [Huang 2015]
- H157A (inactive); Martelella sp. AD-3 [Huang 2015]
- H159D (complete loss of activity); Klebsiella pneumoniae, Ralstonia sp. [Luo 2006]
- H161D (complete loss of activity); Klebsiella pneumoniae, Ralstonia sp. [Luo 2006]
- H167A (inactive); Martelella sp. AD-3 [Huang 2015]
- H169A (inactive); Martelella sp. AD-3 [Huang 2015]
- H290A/H292A (mutant can not be expressed in a soluble form); Ruegeria pomeroyi [Chen 2008]
- K338Y (156% relative activity compared to the wild type enzyme); Pseudomonas alcaligenes [Tan 2005]
- L39T (activity is comparable to wild-type activity); Ruegeria pomeroyi [Chen 2008]
- M103L (site-directed mutagenesis); Pseudaminobacter salicylatoxidans [Ferraroni 2013]
- M146T (complete loss of activity); Pseudomonas alcaligenes [Tan 2005]
- M169T (complete loss of activity); Pseudomonas alcaligenes [Tan 2005]
- N153H (183% relative activity compared to the wild type enzyme); Pseudomonas alcaligenes [Tan 2005]
- N43T (317% relative activity compared to the wild type enzyme); Pseudomonas alcaligenes [Tan 2005]
- P253_Y254del (mutation reduces the activity to 30%); Ruegeria pomeroyi [Chen 2008]
- Q108E (inactive mutant enzyme); Ruegeria pomeroyi [Chen 2008]
- Q108E/D175N (activity is near zero); Ruegeria pomeroyi [Chen 2008]
- R113G (site-directed mutagenesis); Pseudaminobacter salicylatoxidans [Ferraroni 2013]
- S113P (complete loss of activity); Pseudomonas alcaligenes [Tan 2005]
- S147R (site-directed mutagenesis); Pseudaminobacter salicylatoxidans [Ferraroni 2013]
- T260C (complete loss of activity); Pseudomonas alcaligenes [Tan 2005]
- V326Q (complete loss of activity); Pseudomonas alcaligenes [Tan 2005]
- V36A (complete loss of activity); Pseudomonas alcaligenes [Tan 2005]
- Y17C (161% relative activity compared to the wild type enzyme); Pseudomonas alcaligenes [Tan 2005]
- Y181D (68% relative activity compared to the wild type enzyme); Pseudomonas alcaligenes [Tan 2005]
- Y181F (mutant demonstrates 4-, 3-, 6-, and 16fold increase in relative activity towards 2,5-dihydroxybenzoate, 3-fluoro-, 4-methyl-, and 3-methylgentisate, respectively, and shows 464% relative activity compared to the wild type enzyme for 2,5-dihydroxybenzoate); Pseudomonas alcaligenes [Tan 2005]
- Y181H (98% relative activity compared to the wild type enzyme); Pseudomonas alcaligenes [Tan 2005]
- Y284I (260% relative activity compared to the wild type enzyme); Pseudomonas alcaligenes [Tan 2005]

Subunits:
- x * 38000, SDS-PAGE; Ralstonia solanacearum [Liu 2007a]
- x * 40000, SDS-PAGE; Pseudomonas alcaligenes [Yeo 2007]
- x * 41176, calculated from sequence; Pseudaminobacter salicylatoxidans [Hintner 2004a]
- x * 45000, SDS-PAGE; Pseudaminobacter salicylatoxidans [Hintner 2004b]
- dimer (2 * 36000-39000); Polaromonas naphthalenivorans [Lee 2011]
- dimer (2 * 39700, SDS-PAGE); Rhizorhabdus dicambivorans [Li 2020]
- dimer (2 * 41000); Pseudomonas putida [Feng 1999]
- hexamer (6 * 40000, SDS-PAGE); Geobacillus stearothermophilus [Kiemer 1996]
- homodimer (2 * 41000, gel filtration); Pseudomonas putida [Feng 1999]
- homotetramer; Ruegeria pomeroyi [Eppinger 2015]
- homotetramer (4 * 36500, gel filtration); Xanthobacter polyaromaticivorans [Hirano 2007]
- homotetramer (4 * 44000, gel filtration); Corynebacterium glutamicum [Shen 2005]
- homotetramer (4 * about 39000, gel filtration); Pseudomonas alcaligenes [Feng 1999]
- homotrimer (3 * 38000, SDS-PAGE); Martelella sp. AD-3 [Huang 2015]
- octamer (8 * 43000, SDS-PAGE); Rhodococcus erythropolis [Suemori 1993]
- tetramer; Pseudaminobacter salicylatoxidans [Matera 2008]
- tetramer (4 * 37200-39800, SDS-PAGE); Delftia acidovorans [Harpel 1990a, Harpel 1990c]
- tetramer (4 * 38000, amino acid composition); Klebsiella pneumoniae [Suarez 1996]
- tetramer (4 * 38500, SDS-PAGE, recombinant protein from Escherichia coli); Sphingomonas sp. [Werwath 1998]
- tetramer (4 * 38500, gel filtration); Escherichia coli [Adams 2006]
- tetramer (4 * 39000, SDS-PAGE); Pseudomonas alcaligenes [Feng 1999]
- tetramer (4 * 40000, SDS-PAGE); Moraxella osloensis [Crawford 1975]
- tetramer (4 * 40800, SDS-PAGE); Comamonas testosteroni [Harpel 1990a]
- tetramer (4 * 41000, SDS-PAGE); Rhodococcus opacus [Subbotina 2021]
- tetramer (4 * 42000, SDS-PAGE); Haloferax sp. [Fu 1998]
- tetramer (4 * 45000, SDS-PAGE); Pseudaminobacter salicylatoxidans [Hintner 2001]
- trimer (3 * 45000, SDS-PAGE); Ruegeria pomeroyi [Liu 2007b]

Molecular weight:
- 120000 Da (gel filtration); Martelella sp. AD-3 [Huang 2015]
- 132000 Da (gel filtration); Ruegeria pomeroyi [Liu 2007b]
- 146000 Da (gel filtration); Xanthobacter polyaromaticivorans [Hirano 2007]
- 150000 Da (non-denaturing PAGE); Pseudomonas alcaligenes [Yeo 2007]
- 154000 Da (gel filtration); Moraxella osloensis, Pseudomonas alcaligenes, Escherichia coli [Crawford 1975, Feng 1999, Adams 2006]
- 158000 Da (gel filtration); Comamonas testosteroni [Harpel 1990a]
- 159000 Da (gel filtration); Klebsiella pneumoniae [Suarez 1996]
- 164000 Da (gel filtration); Delftia acidovorans [Harpel 1990a]
- 174000 Da (gel filtration); Haloferax sp. [Fu 1998]
- 177000 Da (gel filtration); Rhodococcus opacus [Subbotina 2021]
- 177000 Da (gel filtration, recombinant protein from Escherichia coli); Sphingomonas sp. [Werwath 1998]
- 180000 Da (SDS-PAGE); Corynebacterium glutamicum [Shen 2005]
- 185000 Da (gel filtration); Pseudaminobacter salicylatoxidans [Hintner 2001]
- 328000 Da (gel filtration); Rhodococcus erythropolis [Suemori 1993]
- 35000 Da (SDS-PAGE); Klebsiella pneumoniae, Ralstonia sp. [Luo 2006]
- 36500 Da (4 * 36500, gel filtration); Xanthobacter polyaromaticivorans [Hirano 2007]
- 38000 Da (4 * 38000, amino acid composition); Klebsiella pneumoniae [Suarez 1996]
- 38000 Da (x * 38000, SDS-PAGE); Ralstonia solanacearum [Liu 2007a]
- 38500 Da (4 * 38500, SDS-PAGE, recombinant protein from Escherichia coli); Sphingomonas sp. [Werwath 1998]
- 38500 Da (4 * 38500, gel filtration); Escherichia coli [Adams 2006]
- 38900 Da (SDS-PAGE); Escherichia coli [Adams 2006]
- 39000 Da (4 * 39000, SDS-PAGE); Pseudomonas alcaligenes [Feng 1999]
- 39300 Da (calculated from amino acid sequence); Xanthobacter polyaromaticivorans [Hirano 2007]
- 39600 Da (calculated from sequence); Rhodococcus opacus [Subbotina 2021]
- 40000 Da (4 * 40000, SDS-PAGE); Moraxella osloensis [Crawford 1975]
- 40000 Da (6 * 40000, SDS-PAGE); Geobacillus stearothermophilus [Kiemer 1996]
- 40000 Da (SDS-PAGE); Xanthobacter polyaromaticivorans [Hirano 2007]
- 40000 Da (x * 40000, SDS-PAGE); Pseudomonas alcaligenes [Yeo 2007]
- 40800 Da (4 * 40800, SDS-PAGE); Comamonas testosteroni [Harpel 1990a]
- 41000 Da (2 * 41000); Pseudomonas putida [Feng 1999]
- 41000 Da (2 * 41000, gel filtration); Pseudomonas putida [Feng 1999]
- 41176 Da (calculated from sequence); Pseudaminobacter salicylatoxidans [Hintner 2004b]
- 41176 Da (x * 41176, calculated from sequence); Pseudaminobacter salicylatoxidans [Hintner 2004a]
- 42000 Da (4 * 42000, SDS-PAGE); Haloferax sp. [Fu 1998]
- 43000 Da (8 * 43000, SDS-PAGE); Rhodococcus erythropolis [Suemori 1993]
- 44000 Da (4 * 44000, gel filtration); Corynebacterium glutamicum [Shen 2005]
- 45000 Da (3 * 45000, SDS-PAGE); Ruegeria pomeroyi [Liu 2007b]
- 45000 Da (4 * 45000, SDS-PAGE); Pseudaminobacter salicylatoxidans [Hintner 2001]
- 45000 Da (SDS-PAGE); Pseudaminobacter salicylatoxidans [Hintner 2004b]
- 70000 Da (gel filtration); Rhizorhabdus dicambivorans [Li 2020]
- 82000 Da (gel filtration); Pseudomonas putida [Feng 1999]

pH optimum:
- 7; Martelella sp. AD-3 [Huang 2015]
- 7-8; Pseudomonas alcaligenes [Yeo 2007]
- 7-8.5; Moraxella osloensis [Crawford 1975]
- 7-9; Comamonas testosteroni, Delftia acidovorans [Harpel 1990a, Harpel 1990c]
- 7.2; Haloferax sp. [Fu 1998]
- 7.4; Rhizorhabdus dicambivorans [Li 2020]
- 7.4 (assay at); Rhodococcus sp. [Liu 2010]
- 7.5-8.5; Escherichia coli [Adams 2006]
- 7.6-8 (in 50 mM Tris/H2SO4 buffer); Rhodococcus opacus [Subbotina 2021]
- 7.8 (isozyme Nagl3); Polaromonas naphthalenivorans [Lee 2011]
- 8; Pseudomonas putida, Pseudomonas alcaligenes, Ralstonia solanacearum, Ruegeria pomeroyi [Sugiyama 1960, Feng 1999, Liu 2007a, Liu 2007b]
- 8 (in 50 mM Clark and Lubs phosphate buffer); Rhodococcus opacus [Subbotina 2021]
- 8 (isozyme Nagl2); Polaromonas naphthalenivorans [Lee 2011]
- 8-8.3 (in 50 mM Tris/HCl buffer); Rhodococcus opacus [Subbotina 2021]
- 8-9; Klebsiella pneumoniae [Suarez 1996]
- 8.5; Rhodococcus erythropolis [Suemori 1993]

pH range:
- 5-8; Rhodococcus erythropolis [Suemori 1993]
- 5-9.4 (activity range, isozymes Nagl2 and Nagl3); Polaromonas naphthalenivorans [Lee 2011]

Temperature optimum:
- 25 °C; Pseudomonas alcaligenes [Yeo 2007]
- 25 °C (assay at); Pseudomonas putida [Sugiyama 1960]
- 30 °C; Klebsiella pneumoniae, Ralstonia solanacearum, Martelella sp. AD-3 [Suarez 1996, Liu 2007a, Huang 2015]
- 30 °C (assay at); Rhodococcus sp. [Liu 2010]
- 30 °C (in 50 mM Tris-HCl); Rhizorhabdus dicambivorans [Li 2020]
- 40 °C; Rhodococcus erythropolis, Ruegeria pomeroyi [Suemori 1993, Liu 2007b]
- 40-45 °C; Rhodococcus opacus [Subbotina 2021]
- 45 °C; Haloferax sp. [Fu 1998]
- 50 °C; Pseudomonas putida, Pseudomonas alcaligenes [Feng 1999]
- 50 °C (isozyme Nagl2); Polaromonas naphthalenivorans [Lee 2011]
- 65 °C (isozyme Nagl3); Polaromonas naphthalenivorans [Lee 2011]
- 65-70 °C; Geobacillus stearothermophilus [Kiemer 1996]

Temperature range:
- 15 °C (no activity below); Pseudomonas alcaligenes [Yeo 2007]
- 25-50 °C (isozyme Nagl2, 74.1% activity at 25°C, maximum activity at 50°C); Polaromonas naphthalenivorans [Lee 2011]
- 25-65 °C (isozyme Nagl4, 72.4% activity at 25°C, maximum activity at 65°C); Polaromonas naphthalenivorans [Lee 2011]
- 60 °C (no activity above); Pseudomonas alcaligenes [Yeo 2007]

pI:
- 4.5-4.7 (pH range 3.5-9.5); Pseudomonas alcaligenes [Yeo 2007]
- 4.6-4.8; Ralstonia solanacearum [Liu 2007a]
- 4.6-4.8 (isoelectric focusing); Pseudomonas putida, Ruegeria pomeroyi [Feng 1999, Liu 2007b]
- 4.85 (isoelectric focusing); Pseudomonas alcaligenes [Feng 1999]
- 5.4 (about, isozymes Nagl2 and Nagl3, isoelectric focusing); Polaromonas naphthalenivorans [Lee 2011]
- 5.4 (calculated from amino acid sequence); Xanthobacter polyaromaticivorans [Hirano 2007]
- 6.8 (isozyme Nagl1, sequence calculation); Polaromonas naphthalenivorans [Lee 2011]

pH stability:
- 5-7.5; Pseudomonas alcaligenes [Feng 1999]
- 6-8 (unstable below and above); Comamonas testosteroni, Delftia acidovorans [Harpel 1990a]
- 6.5 (GDO loses its activity after being kept in buffer below pH 6.5 for 12 h in the absence of ferrous iron and cysteine); Xanthobacter polyaromaticivorans [Hirano 2007]
- 7-9; Pseudomonas putida, Pseudomonas alcaligenes [Feng 1999]
- 7.2; Pseudomonas putida [Sugiyama 1960]
- 7.4; Delftia acidovorans [Harpel 1990c]
- 7.4 (highest stability); Comamonas testosteroni, Delftia acidovorans [Harpel 1990a]
- 8 (GDO loses its activity after being kept in buffer above pH 8.0 for 12 h in the absence of ferrous iron and cysteine); Xanthobacter polyaromaticivorans [Hirano 2007]

Thermal stability:
- 50 °C (retains 35% of its activity when incubated at 50°C for 5 min); Pseudomonas putida [Feng 1999]
- 50 °C (retains 73% of its activity when incubated at 50°C for 5 min); Pseudomonas alcaligenes [Feng 1999]
- 50 °C (stable for 3 min); Pseudomonas putida [Sugiyama 1960]
- 50 °C (the enzyme loses almost all its activity after incubation at 50°C for 15 min); Xanthobacter polyaromaticivorans [Hirano 2007]
- 65 °C (80 min, 50% loss of activity); Geobacillus stearothermophilus [Kiemer 1996]
- 70 °C (protein unfolds and loses its secondary structures above); Ruegeria pomeroyi [Chen 2008]

Stability:
- cysteine stabilizes; Comamonas testosteroni, Delftia acidovorans [Harpel 1990a, Harpel 1990c]
- Fe2+ stabilizes; Pseudomonas putida, Moraxella osloensis, Comamonas testosteroni, Delftia acidovorans [Sugiyama 1960, Crawford 1975, Harpel 1990a, Harpel 1990c]
- glycerol stabilizes; Delftia acidovorans [Harpel 1990c]
- glycerol, beta-mercaptoethanol stabilize; Klebsiella pneumoniae [Suarez 1996]
- highly unstable in 50 mM MOPS buffer with no additives; Pseudomonas putida, Pseudomonas alcaligenes [Feng 1999]
- purified GDO proteins NagI2 and NagI3 are highly unstable in phosphate buffer without ferrous ions; Polaromonas naphthalenivorans [Lee 2011]
- the enzyme is very unstable and could not be purified in the absence of Fe2+; Rhizorhabdus dicambivorans [Li 2020]

Storage:
- -20°C, 1 week, purified enzyme loses 51% of its initial activity; Ruegeria pomeroyi [Liu 2007b]
- -20°C, addition of glycerol and beta-mercaptoethanol, 96 h, 25% of activity remains; Klebsiella pneumoniae [Suarez 1996]
- -20°C, MOPS buffer with 0.1 mM Fe2+, 2 mM L-cysteine, and 10% (v/v) glycerol, 12 months, 3.5% residual activity; Pseudomonas putida [Feng 1999]
- -20°C, MOPS buffer with 0.1 mM Fe2+, 2 mM L-cysteine, and 10% (v/v) glycerol, 12 months, 42.9% residual activity; Pseudomonas alcaligenes [Feng 1999]
- -20°C, MOPS buffer with 0.1 mM Fe2+, 2 mM L-cysteine, and 10% (v/v) glycerol, 3 months, 42.5% residual activity; Pseudomonas putida [Feng 1999]
- -20°C, MOPS buffer with 0.1 mM Fe2+, 2 mM L-cysteine, and 10% (v/v) glycerol, 3 months, 86.5% residual activity; Pseudomonas alcaligenes [Feng 1999]
- -20°C, MOPS buffer with 0.1 mM Fe2+, 2 mM L-cysteine, and 10% (v/v) glycerol, 6 months, 23.1% residual activity; Pseudomonas putida [Feng 1999]
- -20°C, MOPS buffer with 0.1 mM Fe2+, 2 mM L-cysteine, and 10% (v/v) glycerol, 6 months, 70.9% residual activity; Pseudomonas alcaligenes [Feng 1999]
- -20°C, purified enzyme, 98 h, complete loss of activity; Martelella sp. AD-3 [Huang 2015]
- -70°C, 1 week, purified enzyme loses 30% of its initial activity; Ruegeria pomeroyi [Liu 2007b]
- -70°C, 2 weeks, 70% loss of activity; Sphingomonas sp. [Werwath 1998]
- -80°C, 2 weeks, purified enzyme loses 50% of its initial activity. Addition of 2.0 mM GSH (or cysteine), 0.1 mM Fe(NH4)2(SO4)2*6H2O, and 10% glycerol stabilizes the activity; Rhizorhabdus dicambivorans [Li 2020]
- -80°C, storage following rapid freezing in liquid N2, protein concentration above 10 mg/ml, about 15% loss of activity after 1 year; Comamonas testosteroni, Delftia acidovorans [Harpel 1990a]
- 4°C, 48 h, complete loss of activity; Klebsiella pneumoniae [Suarez 1996]
- 4°C, 72 h, 90% loss of activity; Sphingomonas sp. [Werwath 1998]
- 4°C, MOPS buffer with no additives, 24 h, 22.5% residual activity; Pseudomonas alcaligenes [Feng 1999]
- 4°C, MOPS buffer with no additives, 24 h, 33.9% residual activity; Pseudomonas putida [Feng 1999]
- 4°C, MOPS buffer with no additives, 96 h, complete loss of activity; Pseudomonas putida, Pseudomonas alcaligenes [Feng 1999]
- cell free extracts adsorbed on polyester filters, stable; Salmonella enterica subsp. enterica serovar Typhimurium [Goetz 1990]

Oxidation stability:
- exposure of enzyme to oxidants, e.g. H2O2 or K3Fe(CN)6, at 1 mM concentrations results in complete loss of activity, even under anaerobic conditions; Comamonas testosteroni, Delftia acidovorans [Harpel 1990a, Harpel 1990c]
- under turnover conditions enzyme is rapidly inactivated at O2 concentrations above 0.8 mM; Delftia acidovorans [Harpel 1990c]

Crystal structure:
- crystal structure at 2.8 A resolution, hanging drop vapor diffusion crystallization at 16°C. The crystal form belongs to the R32 space group, with two protein molecules (named as A and B) per asymmetric unit and 45% solvent content; Ruegeria pomeroyi [Chen 2008]
- diffraction-quality crystals of salicylate 1,2-dioxygenase are obtained using the sitting-drop vapour-diffusion method at 4°C from a solution containing 10%(w/v) ethanol, 6%(w/v) PEG 400, 0.1 M sodium acetate pH 4.6. Crystals belong to the primitive tetragonal space group P4(3)2(1)2 or P4(1)2(1)2, with unit-cell parameters a = 133.3, c = 191.51 A; Pseudaminobacter salicylatoxidans [Matera 2006]
- hanging drop vapour diffusion method using 0.1 M BisTris pH 6.5 and 20% polyethylene glycol 5000 monomethylether; Escherichia coli [Adams 2006]
- purified G106A enzyme mutant free and complexes with gentisate and salicylate, crystallization under anaerobic conditions, sitting drop vapor diffusion method, mixing of 0.001 ml of protein solution with 0.0008 ml of 8% poly(ethylene glycol)10000 and 0.1 M Tris/HCl pH 8.0, and 0.0002 ml of 0.1 M calcium chloride, crystal quality is improved using the seeding technique, X-ray diffraction structure determination and analysis at 2.0-2.58 A resolution; Pseudaminobacter salicylatoxidans [Ferraroni 2013]

References:
[Sugiyama 1960] Sugiyama, S.; Yano, K.; Komagata, K.; Arima, K. Metabolism of aromatic compounds by microbes: Part VII. Gentisic acid oxidase (1960), Bull. Agric. Chem. Soc. Jpn, 24, 243-248.
[Goetz 1990] Goetz, F.E.; Joo, J. Gentisate dioxygenase activity in immobilized cell-free exracts prepared from salmonella typhimurium (1990), Biotechnol. Tech., 4, 113-116.
[Crawford 1975] Crawford, R.I.; Hutton, S.W.; Chapman, P.J. Purification and properties of gentisate 1,2-dioxygenase from Moraxella osloensis (1975), J. Bacteriol., 121, 794-799.
[Harpel 1990a] Harpel, M.R.; Lipscomb, J.D. Gentisate 1,2-dioxygenase from pseudomonas. Purification, characterization, and comparison of the enzymes from Pseudomonas testosteroni and Pseudomonas acidovorans (1990), J. Biol. Chem., 265, 6301-6311.
[Harpel 1990c] Harpel, M.R.; Lipscomb, J.D. Gentisate 1,2-dioxygenase from Pseudomonas acidovorans (1990), Methods Enzymol., 188, 101-107.
[Suarez 1996] Suarez, M.; Ferrer, E.; Martin, M. Purification and biochemical characterization of gentisate 1,2-dioxygenase from Klebsiella pneumoniae M5a1 (1996), FEMS Microbiol. Lett., 143, 89-95.
[Chua 2001] Chua, C.H.; Feng, Y.; Yeo, C.C.; Khoo, H.E.; Poh, C.L. Identification of amino acid residues essential for catalytic activity of gentisate 1,2-dioxygenase from Pseudomonas alcaligenes NCIB 9867 (2001), FEMS Microbiol. Lett., 204, 141-146.
[Suemori 1993] Suemori, A.; Kurane, R.; Tomizuka, N. Purification and properties of gentisate 1,2-dioxygenase from Rhodococcus erythropolis S-1 (1993), Biosci. Biotechnol. Biochem., 57, 1781-1783.
[Fu 1998] Fu, W.; Oriel, P. Gentisate 1,2-dioxygenase from Haloferax sp. D1227 (1998), Extremophiles, 2, 439-446.
[Kiemer 1996] Kiemer, P.; Tshisuaka, B.; Fetzner, S.; Lingens, F. Degradation of benzoate via benzoyl-coenzyme A and gentisate by Bacillus stearothermophilus PK1, and purification of gentisate 1,2-dioxygenase (1996), Biol. Fertil. Soils, 23, 307-313.
[Werwath 1998] Werwath, J.; Arfmann, H.A.; Pieper, D.H.; Timmis, K.N.; Wittich, R.M. Biochemical and genetic characterization of a gentisate 1,2-dioxygenase from Sphingomonas sp. strain RW5 (1998), J. Bacteriol., 180, 4171-4176.
[Feng 1999] Feng, Y.; Khoo, H.E.; Poh, C.L. Purification and characterization of gentisate 1,2-dioxygenases from Pseudomonas alcaligenes NCIB 9867 and Pseudomonas putida NCIB 9869 (1999), Appl. Environ. Microbiol., 65, 946-950.
[Yeo 2003] Yeo, C.C.; Wong, M.V.; Feng, Y.; Song, K.P.; Poh, C.L. Molecular characterization of an inducible gentisate 1,2-dioxygenase gene, xlnE, from Pseudomonas alcaligenes NCIMB 9867 (2003), Gene, 312, 239-248.
[Shen 2005] Shen, X.H.; Jiang, C.Y.; Huang, Y.; Liu, Z.P.; Liu, S.J. Functional identification of novel genes involved in the glutathione-independent gentisate pathway in Corynebacterium glutamicum (2005), Appl. Environ. Microbiol., 71, 3442-3452.
[Hirano 2007] Hirano, S.; Morikawa, M.; Takano, K.; Imanaka, T.; Kanaya, S. Gentisate 1,2-dioxygenase from Xanthobacter polyaromaticivorans 127W (2007), Biosci. Biotechnol. Biochem., 71, 192-199.
[Tan 2005] Tan, C.L.; Yeo, C.C.; Khoo, H.E.; Poh, C.L. Replacement of tyrosine 181 by phenylalanine in gentisate 1,2-dioxygenase I from Pseudomonas alcaligenes NCIMB 9867 enhances catalytic activities (2005), J. Bacteriol., 187, 7543-7545.
[Luo 2006] Luo, S.; Liu, D.Q.; Liu, H.; Zhou, N.Y. Site-directed mutagenesis of gentisate 1,2-dioxygenases from Klebsiella pneumoniae M5a1 and Ralstonia sp. strain U2 (2006), Microbiol. Res., 161, 138-144.
[Adams 2006] Adams, M.A.; Singh, V.K.; Keller, B.O.; Jia, Z. Structural and biochemical characterization of gentisate 1,2-dioxygenase from Escherichia coli O157:H7 (2006), Mol. Microbiol., 61, 1469-1484.
[Liu 2007a] Liu, D.; Zhu, S.; Ni, J. Purification and characterization of a gentisate 1,2-dioxygenase from Ralstonia solanacearum GMI 1000 (2007), Ann. Microbiol., 57, 307-312.
[Liu 2007b] Liu, D.; Zhu, T.; Fan, L.; Quan, J.; Guo, H.; Ni, J. Identification of a novel gentisate 1,2-dioxygenase from Silicibacter pomeroyi (2007), Biotechnol. Lett., 29, 1529-1535.
[Chen 2008] Chen, J.; Li, W.; Wang, M.; Zhu, G.; Liu, D.; Sun, F.; Hao, N.; Li, X.; Rao, Z.; Zhang, X.C. Crystal structure and mutagenic analysis of GDOsp, a gentisate 1,2-dioxygenase from Silicibacter pomeroyi (2008), Protein Sci., 17, 1362-1373.
[Yeo 2007] Yeo, C.C.; Tan, C.L.; Gao, X.; Zhao, B.; Poh, C.L. Characterization of hbzE-encoded gentisate 1,2-dioxygenase from Pseudomonas alcaligenes NCIMB 9867 (2007), Res. Microbiol., 158, 608-616.
[Matera 2006] Matera, I.; Ferraroni, M.; Bürger, S.; Stolz, A.; Briganti, F. Preliminary crystallographic analysis of salicylate 1,2-dioxygenase from Pseudaminobacter salicylatoxidans (2006), Acta Crystallogr. Sect. F, 62, 553-555.
[Hintner 2001] Hintner, J.P.; Lechner, C.; Riegert, U.; Kuhm, A.E.; Storm, T.; Reemtsma, T.; Stolz, A. Direct ring fission of salicylate by a salicylate 1,2-dioxygenase activity from Pseudaminobacter salicylatoxidans (2001), J. Bacteriol., 183, 6936-6942.
[Hintner 2004a] Hintner, J.P.; Reemtsma, T.; Stolz, A. Biochemical and molecular characterization of a ring fission dioxygenase with the ability to oxidize (substituted) salicylate(s) from Pseudaminobacter salicylatoxidans (2004), J. Biol. Chem., 279, 37250-37260.
[Matera 2008] Matera, I.; Ferraroni, M.; Bürger, S.; Scozzafava, A.; Stolz, A.; Briganti, F. Salicylate 1,2-dioxygenase from Pseudaminobacter salicylatoxidans: crystal structure of a peculiar ring-cleaving dioxygenase (2008), J. Mol. Biol., 380, 856-868.
[Hirano 2006] Hirano, S.; Haruki, M.; Takano, K.; Imanaka, T.; Morikawa, M.; Kanaya, S. Gene cloning and in vivo characterization of a dibenzothiophene dioxygenase from Xanthobacter polyaromaticivorans (2006), Appl. Microbiol. Biotechnol., 69, 672-681.
[Di Gennaro 2010] Di Gennaro, P.; Terreni, P.; Masi, G.; Botti, S.; De Ferra, F.; Bestetti, G. Identification and characterization of genes involved in naphthalene degradation in Rhodococcus opacus R7 (2010), Appl. Microbiol. Biotechnol., 87, 297-308.
[Liu 2010] Liu, T.T.; Xu, Y.; Liu, H.; Luo, S.; Yin, Y.J.; Liu, S.J.; Zhou, N.Y. Functional characterization of a gene cluster involved in gentisate catabolism in Rhodococcus sp. strain NCIMB 12038 (2010), Appl. Microbiol. Biotechnol., 90, 671-678.
[Ferraroni 2013] Ferraroni, M.; Matera, I.; Buerger, S.; Reichert, S.; Steimer, L.; Scozzafava, A.; Stolz, A.; Briganti, F. The salicylate 1,2-dioxygenase as a model for a conventional gentisate 1,2-dioxygenase: crystal structures of the G106A mutant and its adducts with gentisate and salicylate (2013), FEBS J., 280, 1643-1652.
[Lee 2011] Lee, H.J.; Kim, J.M.; Lee, S.H.; Park, M.; Lee, K.; Madsen, E.L.; Jeon, C.O. Gentisate 1,2-dioxygenase, in the third naphthalene catabolic gene cluster of Polaromonas naphthalenivorans CJ2, has a role in naphthalene degradation (2011), Microbiology, 157, 2891-2903.
[Fu 1999] Fu, W.; Oriel, P. Degradation of 3-phenylpropionic acid by Haloferax sp. D1227 (1999), Extremophiles, 3, 45-53.
[Eppinger 2015] Eppinger, E.; Ferraroni, M.; Buerger, S.; Steimer, L.; Peng, G.; Briganti, F.; Stolz, A. Function of different amino acid residues in the reaction mechanism of gentisate 1,2-dioxygenases deduced from the analysis of mutants of the salicylate 1,2-dioxygenase from Pseudaminobacter salicylatoxidans (2015), Biochim. Biophys. Acta, 1854, 1425-1437 .
[Adebusoye 2017] Adebusoye, S.A. Biological degradation of 4-chlorobenzoic acid by a PCB-metabolizing bacterium through a pathway not involving (chloro)catechol (2017), Biodegradation, 28, 37-51 .
[Eppinger 2017] Eppinger, E.; Stolz, A. Expansion of the substrate range of the gentisate 1,2-dioxygenase from Corynebacterium glutamicum for the conversion of monohydroxylated benzoates (2017), Protein Eng. Des. Sel., 30, 57-65 .
[Huang 2015] Huang, L.; Hu, H.; Tang, H.; Liu, Y.; Xu, P.; Shi, J.; Lin, K.; Luo, Q.; Cui, C. Identification and characterization of a novel gentisate 1,2-dioxygenase gene from a halophilic Martelella strain (2015), Sci. Rep., 5, 14307 .
[Hintner 2004b] Hintner, J.P.; Reemtsma, T.; Stolz, A. Biochemical and molecular characterization of a ring fission dioxygenase with the ability to oxidize (substituted) salicylate(s) from Pseudaminobacter salicylatoxidans (2004), J. Biol. Chem., 279, 37250-37260 .
[Subbotina 2021] Subbotina, N.M.; Chernykh, A.M.; Taranov, A.I.; Shebanova, A.D.; Moiseeva, O.V.; Ferraroni, M.; Kolomytseva, M.P. Gentisate 1,2-dioxygenase from the gram-positive bacteria Rhodococcus opacus 1CP Identical active sites vs. different substrate selectivities (2021), Biochimie, 180, 90-103 .
[Li 2020] Li, N.; Peng, Q.; Yao, L.; He, Q.; Qiu, J.; Cao, H.; He, J.; Niu, Q.; Lu, Y.; Hui, F. Roles of the gentisate 1,2-dioxygenases DsmD and GtdA in the catabolism of the herbicide Dicamba in Rhizorhabdus dicambivorans Ndbn-20 (2020), J. Agric. Food Chem., 68, 9287-9298 .
[Aleshintsev 2019] Aleshintsev, A.; Eppinger, E.; Groening, J.A.D.; Stolz, A.; Gupta, R. Substrate promiscuity and active site differences in gentisate 1,2-dioxygenases electron paramagnetic resonance study (2019), J. Biol. Inorg. Chem., 24, 287-296 .